SynGO synapse annotation of Ank3
GO-CAM causal activity model. Organism: Mus musculus.
Rationale: Figuire 2: SIM super-resolution imaging of endogenous AnkG (ankyrin-G, gene ANK3) and Usp9X showed co-localization at/near dendritic spine heads. "Most spines exhibited two or more ankyrin-G nanodomains surrounding Usp9X (Figure 2D).". Experimental description: M&M: "Dissociated cultures of primary cortical neurons were prepared from P0 C57BL/6J (The Jackson Laboratories) pups." antibody: Mouse monoclonal anti-AnkG, NeuroMab Facility, Cat#75-146; RRID: AB_10673030 Goat polyclonal anti-AnkG (P-20), Santa Cruz Biotechnology, Cat#sc-31778; RRID: AB_2289736 Rabbit polyclonal anti-Usp9X, Abcam, Cat#ab19879; RRID: AB_470300

Annotated activities:
1. activity of Ank3 [immunodetection assay, super-resolution microscopy: PMID 31813652]
   occurs in: postsynapse [PMID 31813652]

Gene products: Ank3